A KEGG ortholog group

Pathways:
Kaposi sarcoma-associated herpesvirus infection (map05167)
Viral carcinogenesis (map05203)

Networks:
Kaposi sarcoma-associated herpesvirus (KSHV) (nt06164)
Complement cascade (nt06513)
KSHV Kaposin to alternative pathway of complement cascade (N00213)
KSHV Kaposin to classical/Lectin pathway of complement cascade, C4b breakdown (N01527)
KSHV Kaposin to alternative pathway of complement cascade, C3b breakdown (N01528)

Functional classification:
KEGG Orthology (KO) > Brite Hierarchies > Viral protein families > Viral proteins
Viral proteins > dsDNA viruses > Kaposi's sarcoma-associated herpesvirus (Human herpesvirus 8)
Virus entry [br03220.html] > Viral entry protein - non-protein receptor interactions

Name of this ortholog: KSHV complement control protein
KEGG ortholog K21649
Symbol: ORF4

References:
Spiller OB et al. Complement regulation by Kaposi's sarcoma-associated herpesvirus ORF4 protein. J Virol 77:592-9 (2003) doi:10.1128/JVI.77.1.592-599.2003
